Protein complexes predicted from mass spectrometry experiments, hu.MAP 3.0, confidence level 5 of 6 (1 is the highest)
Organism: Homo sapiens

Complex 10756.1: DHX16, ZNF354A, ZNF189, EIF6, RPL30, ZNF800, ZFP62, GPKOW, ZNF48, ZNF184, BUD13
Complex 10757.1: ARHGAP10, SYT5, SYT1, VLDLR, ROR1, SYT2, TRMT10A
Complex 10758.1: CHRNB4, GTF2I, TIGD6, C6orf89, RNF215
Complex 10759.1: VSX2, USP33, APBA2, USP20
Complex 10760.1: PALS1, CRB3, RPH3A
Complex 10761.1: DHX37, FSAF1, UTP14A, PATZ1
Complex 10762.1: HIP1, PIK3C2A, GAK, SEC16A, SYNJ1, AP1G1, SPAG6, AP1G2, AP2A2, STAMBP, AP2A1, CLTA, CLTB, EPS15, NUMB, CLTCL1, AP2S1, AP1S2, AP1S1, AP2B1, DAB2, CLTC, FCHO2, AP1B1, PICALM, CLINT1, RALBP1, ITSN1, MEA1, AAK1, RUNDC3A, AP1AR, AAGAB, AFTPH, NECAP1, TNRC6A, REPS2, DENND1A, STON2, AP2M1, REPS1, STAMBPL1, RUNDC3B, AP1S3, SGIP1, CCDC32, AP1M1, KIF13A, ZNF106, WNK1, C10orf88, BMP2K, NECAP2, GTSE1, ITSN2, CALCOCO1, HEATR5B, EPS15L1, SYNRG, TNRC6B, EPN1, AP1M2
Complex 10763.1: HEXA, HEXB, POFUT1
Complex 10764.1: ZNF276, ECHDC3, LDHAL6B
Complex 10765.1: DVL1, DVL2, ZNF74
Complex 10766.1: MESD, CLEC12A, RAB17
Complex 10767.1: PYCR1, PPAT, PYCR3, AGBL2, RFLNB, PYCR2, NSUN5, NUDT5
Complex 10768.1: LARGE1, PLAUR, LAMB3, NUBPL, PXDN
Complex 10769.1: RAC2, DOCK1, DOCK3, AHI1, DOCK4, ELMO1, DOCK2, ELMO3, ELMO2, DOCK5
Complex 10770.1: SNAI1, EGR2, SCRT1
Complex 10771.1: ZNF316, ZNF324, ZNF445, ZNF45, ZNF92, ZNF169, ZNF528, ZNF324B, ZNF707, RBAK
Complex 10772.1: FAM221B, ATG13, ULK1, SMG6, ULK2, RB1CC1, ATG101
Complex 10773.1: WDTC1, SERPINB11, ETNK1
Complex 10774.1: HSPB6, MAP1B, MAP1A, CAPN10
Complex 10775.1: CREG1, RASAL1, SH2D3A, NT5C1A, RHCG
Complex 10776.1: MTX2, IMMT, MTX3, APOOL, CRACR2B, TMEM263, CARD19, SLC2A8, TRAK1, SAMM50
Complex 10777.1: PJA2, UBB, DNAJB2, DYNLT1, EPN3, RLIM
Complex 10778.1: TNNC2, CD300C, CNPPD1, C9orf78
Complex 10779.1: ELP1, PLEKHN1, FAM219B, ELP2, DPH2, DPH1, ELP3, KPTN
Complex 10780.1: COL1A1, COL1A2, TMEM44, UBXN11, LDHAL6A
Complex 10781.1: PLS1, PTGR1, STING1, METTL6
Complex 10782.1: PRKCSH, PPIB, EDA
Complex 10783.1: EPHB1, MALL, F11R
Complex 10784.1: PSMD9, CORO1A, NICOL1, CORO6, SYNPO, POC1A, SAXO6, POC1B, NELL2, CORO1B, AKIP1, CORO1C, NUDC
Complex 10785.1: WDR91, USP32, IPO4
Complex 10786.1: MMP15, GOLGA2, SLC30A6, DNAI3, SLC30A5, GORASP1, BLZF1, GORASP2, TMED7, UBIAD1
Complex 10787.1: PCYOX1L, PATE1, B3GNT3
Complex 10788.1: PRDM15, RPL11, MDM2, SURF2
Complex 10789.1: DDX39A, SAP18, CASC3, KIF1C, ZC3H11A, NKTR, EIF4A3, FXR1, MAGOH, SARNP, PPIG, THOC5, DDX39B, RSPO1, NCBP3, THOC7, SDE2, ALKBH5, ZC3H14, CCDC9B, PABPN1, ALYREF, THOC6, GPALPP1, C19orf47, THOC2, MAGOHB, THOC1, THOC3, FYTTD1, PYM1, POLDIP3, PNN, GPATCH8, CCDC9, CHTOP, RBM8A
Complex 10790.1: ADAM23, LGI1, IGFL3
Complex 10791.1: SNX3, EIF2A, DIS3
Complex 10792.1: KIR3DL1, KIR2DS2, KIR2DS5, KIR2DS1
Complex 10793.1: ZNF557, ZNF558, RBM38
Complex 10794.1: ALDH1B1, TMEM177, ADCK1, PTPMT1, SLC25A46
Complex 10795.1: GNA11, SRI, P2RY1, SERINC3, CMIP, GPR119
